A lipid-related gene of Rattus norvegicus (LIPID MAPS Proteome Database).

Summary: may play a role in lipoprotein metabolism; increased expression occurs in response to balloon injury endothelial denudation in an experimental model for atherogenesis [RGD, Feb 2006]
GO function: beta-amyloid binding (IEA); low-density lipoprotein particle binding (IEA)
GO process: cell migration (IMP); cell proliferation (IEP); negative regulation of aspartic-type endopeptidase activity involved in amyloid precursor protein catabolic process (IEA); negative regulation of beta-amyloid formation (IEA); negative regulation of MAP kinase activity (IEA); negative regulation of metalloendopeptidase activity involved in amyloid precursor protein catabolic process (IEA); negative regulation of neurofibrillary tangle assembly (IEA); negative regulation of neurogenesis (IEA); negative regulation of neuron death (IEA); negative regulation of protein binding (IEA); negative regulation of protein oligomerization (IEA); negative regulation of tau-protein kinase activity (IEA); positive regulation of choline O-acetyltransferase activity (IEA); positive regulation of early endosome to recycling endosome transport (IEA); positive regulation of endocytic recycling (IEA); positive regulation of ER to Golgi vesicle-mediated transport (IEA); positive regulation of protein catabolic process (IEA); positive regulation of protein exit from endoplasmic reticulum (IEA); positive regulation of protein localization to early endosome (IEA); post-Golgi vesicle-mediated transport (IEA); protein maturation (IEA); protein retention in Golgi apparatus (IEA); protein targeting to Golgi (IEA); protein targeting to lysosome (IEA); regulation of smooth muscle cell migration (IEA)
GO component: early endosome (IEA); endoplasmic reticulum (IEA); extracellular space (IEA); extracellular vesicular exosome (IEA); Golgi cisterna (IEA); integral component of membrane (IEA); multivesicular body (IDA); neuronal cell body (IDA); nuclear envelope lumen (IEA); recycling endosome (IEA); trans-Golgi network (IEA)
Domains: Fibronectin type III; Immunoglobulin-like fold; LDLR class B repeat; Low-density lipoprotein (LDL) receptor class A repeat; Low-density lipoprotein (LDL) receptor class A, conserved site; Six-bladed beta-propeller, TolB-like; VPS10

Name of this entry: Sorl1, sortilin-related receptor, LDLR class A repeats-containing (Rattus norvegicus).